Pathway figure: Comparative Transcriptomics and Proteomics of Cancer Cell Lines Cultivated by Physiological and Commercial Media
Paper: Comparative Transcriptomics and Proteomics of Cancer Cell Lines Cultivated by Physiological and Commercial Media. Junyao Wang, et al. Biomolecules. 2022 Nov;12(11):1575. PMC9687725, F3
Automatic matches of the figure's words to Homo sapiens gene names (unchecked): TNNT2, CAMK2A, MYH2
Automatic matches of the figure's words to Mus musculus gene names (unchecked): Tnnt2, Camk2a, Myh2, Myl3

Caption: Inhibited calcium signaling pathway of CRL cell line cultivated by Plasmax compared to DMEM. Color codes and symbols are the same as . The inset table provides the p-values and fold-change numbers of transcriptomes that are involved in this pathway.
